Complex: Trpc1-dystrophin-alpha1-syntrophin complex
Species: Mus musculus
Database: CORUM
Description: The control of cationic channels by PDZ-containing scaffolding proteins might be a widespread function of dystrophin-associated protein complexes for controlling transmembrane ions fluxes. The authors propose that the dystrophin-based cytoskeleton, by the intermediate of PDZ-containing alpha-1-syntrophin, maintains normal TRPC1-dependent store-operated influx during activation of calcium release in muscle cells.
Functions: cation transport; ion channel activity; plasma membrane
Cell line: muscle
Purification: coimmunoprecipitation; affinity chromatography technologies
Reference: PMID 17202249

Subunits (3):
- Dmd (dystrophin, muscular dystrophy): Dystrophin
- Snta1 (syntrophin, acidic 1): Alpha-1-syntrophin
- Trpc1 (transient receptor potential cation channel, subfamily C, member 1): Short transient receptor potential channel 1
